# DDX20 protein (gene DDX20, UniProt A7MB49, BMDBP01694)

Organism: Bos taurus
Type: enzyme
General function: Replication, recombination and repair

## Associated metabolites
trans-Aconitic acid